Text mining of the figure suggests these Homo sapiens genes: MVK, MVD, KLHL27

Caption: Engineered (S)-linalool biosynthetic pathway in P. ananatis. Intermediates: DMAPP, dimethylallyl pyrophosphate; FPP, farnesyl pyrophosphate; GGPP, geranylgeranyl pyrophosphate; GPP, geranyl pyrophosphate; HMG-CoA, 3-hydroxy-3-methylglutaryl coenzyme A; IPP, isopentenyl pyrophosphate. Genes and enzymes: AaLINS, (S)-linalool synthase; CrtE, GGPP synthase; IDI, IPP isomerase; IspA*, GPP synthase; GCD, membrane-bound glucose dehydrogenase; MvaE, acetoacetyl-CoA thiolase and HMG-CoA reductase; MvaS, HMG-CoA synthase; MVD, mevalonate pyrophosphate decarboxylase; MVK, mevalonate kinase; PhoB, phosphate regulon transcriptional regulatory protein; PhoR, phosphate regulon sensor protein; PMK, phosphomevalonate kinase
Paper: Fermentative production of enantiopure (S)-linalool using a metabolically engineered Pantoea ananatis. Nobuhisa Nitta, et al. Microb Cell Fact. 2021;20:54. PMC7923825, Fig. 1
Pathway figure: Engineered (S)-linalool biosynthetic pathway in P
